# ADP-ribosylation factor-like protein 2-binding protein (gene ARL2BP, UniProt Q9Y2Y0, HMDBP08300, locus 16q13); also called ARF-like 2-binding protein, Binder of ARF2 protein 1

Organism: Homo sapiens
Location: Cytoplasm; Cytoplasm; Mitochondrion intermembrane space; cytoskeleton; centrosome
General function: Involved in small GTPase regulator activity
Specific function: May play a role as an effector of the ADP-ribosylation factor-like protein 2, ARL2
Domains: ARL2_Bind_BART (PF11527)

## Associated metabolites
Guanosine triphosphate

## References
PMID 14702039, PMID 15489334, PMID 17525332, PMID 10488091, PMID 11303027, PMID 11809823, PMID 16525022